Reaction: phosphinomethylisomalate (MNXM12659) = phosphinomethylmalate (MNXM6384)
Mass and charge balanced.
Compounds:
- phosphinomethylisomalate (MNXM12659; chebi:131650), C5H6O7P, charge -3, SMILES O=C([O-])C(O)C(C[PH](=O)[O-])C(=O)[O-]
- phosphinomethylmalate (MNXM6384; chebi:91181), C5H6O7P, charge -3, SMILES O=C([O-])CC(O)(C[PH](=O)[O-])C(=O)[O-]

The same reaction in each source database:
- KEGG: 2-Phosphinomethylmalate <=> 3-Phosphinomethylmalate
- MetaCyc: 2-(phosphonoylmethyl)malate => 3-(hydroxyphosphonoylmethyl)malate
- Rhea: phosphinomethylmalate = phosphinomethylisomalate
- ModelSEED: 2-Phosphinomethylmalate = phosphinomethylisomalate

Names: 2-phosphinomethylmalate hydro-lyase [3-phosphinomethylmalate-forming]; phosphinomethylmalate isomerase; RXN-10830.c
EC numbers: 4.2.1.166 (phosphinomethylmalate isomerase)
Source identifiers: KEGG R11408, MetaCyc RXN-10830, Rhea 49504, ModelSEED rxn21143
MetaNetX MNXR114705
